Reaction: (1R,4R)-dihydrocarvone = (1R,2R,4R)-dihydrocarveol
Not balanced or not checked.
Compounds:
- (1R,4R)-dihydrocarvone (MNXM1105054; chebi:154), C10H16O, charge 0, SMILES C=C(C)[C@@H]1CC[C@@H](C)C(=O)C1
- (1R,2R,4R)-dihydrocarveol (MNXM1108229; chebi:149), C10H18O, charge 0, SMILES C=C(C)[C@@H]1CC[C@@H](C)[C@H](O)C1

The same reaction in each source database:
- ModelSEED: (1R,2R,4R)-Dihydrocarveol = 2 H+ + (1R,4R)-Dihydrocarvone

Names: menth-8-en-2-ol:NAD+ oxidoreductase; (1R,2R,4R)-dihydrocarveol dehydrogenase; R06376; dihydrocarveol dehydrogenase
EC numbers: 1.1.1.296 (dihydrocarveol dehydrogenase)
Source identifiers: ModelSEED rxn04242
MetaNetX MNXR134620
